MNXR113106: 15-cis-phytoene:acceptor oxidoreductase (zeta-carotene-forming)

Reaction: 2 Reduced acceptor (MNXM1102419) + all-trans-zeta-carotene (MNXM726184) = 15-cis-phytoene (MNXM1370262) + 2 Acceptor (MNXM8975)
Not balanced or not checked.
Compounds:
- Reduced acceptor (MNXM1102419; keggC:C00030)
- all-trans-zeta-carotene (MNXM726184; chebi:28068), C40H60, charge 0, SMILES CC(C)=CCC/C(C)=C/CC/C(C)=C/C=C/C(C)=C/C=C/C=C(C)/C=C/C=C(\C)CC/C=C(\C)CCC=C(C)C
- 15-cis-phytoene (MNXM1370262; chebi:27787), C40H64, charge 0, SMILES CC(C)=CCC/C(C)=C/CC/C(C)=C/CC/C(C)=C/C=C\C=C(/C)CC/C=C(\C)CC/C=C(\C)CCC=C(C)C
- Acceptor (MNXM8975; keggC:C00028)
EC numbers: 1.3.99.29 (phytoene desaturase (zeta-carotene-forming))

The same reaction in each source database:
- KEGG R09693 (15-cis-phytoene:acceptor oxidoreductase (zeta-carotene-forming)): 15-cis-Phytoene + 2 Acceptor <=> all-trans-zeta-Carotene + 2 Reduced acceptor
